MNXR162353: Metabolism (Formation/Degradation) of ProProArg

Reaction: 2 L-proline (MNXM114) + L-arginine (MNXM739527) = Prolyl-Prolyl-Arginine (MNXM744860) + 2 H2O (WATER)
Mass and charge balanced.
Compounds:
- L-proline (MNXM114; chebi:60039), C5H9NO2, charge 0, SMILES O=C([O-])[C@@H]1CCC[NH2+]1
- L-arginine (MNXM739527; chebi:32682), C6H15N4O2, charge 1, SMILES NC(=[NH2+])NCCC[C@H]([NH3+])C(=O)[O-]
- Prolyl-Prolyl-Arginine (MNXM744860; biggM:proproarg), C16H29N6O4, charge 1, SMILES NC(=[NH2+])NCCC[C@@H](NC(=O)[C@H]1CCCN1C(=O)C1CCCN1)C(=O)O
- H2O (WATER; mnx:WATER), H2O, charge 0, SMILES [H]O[H]

The same reaction in each source database:
- BiGG PROPROARGr (Metabolism (Formation/Degradation) of ProProArg): L-Arginine + 2 L-Proline = 2 H2O H2O + Prolyl-Prolyl-Arginine
- VMH PROPROARGr: 2 Water + Prolyl-Prolyl-Arginine => L-arginine + 2 L-proline
